Organism: Homo sapiens
Source: scConnect, family

Members (2):
- SLC1A4, SLC1A5

Category: Alanine/serine/cysteine transporter subfamily